# fz4
Organism: Drosophila melanogaster
Protein name: Frizzled-4

Ligands in cell-cell communication lists:
- Wnt10: listed by FlyPhoneDB, FlyPhoneDB2; WNT signaling pathway; high rank; annotation
- Wnt2 (Protein Wnt-2): listed by FlyPhoneDB, FlyPhoneDB2; WNT signaling pathway; high rank; annotation
- Wnt4 (Protein Wnt-4): listed by FlyPhoneDB, FlyPhoneDB2; WNT signaling pathway; high rank; annotation
- Wnt5 (Protein Wnt-5): listed by FlyPhoneDB, FlyPhoneDB2; WNT signaling pathway; high rank; annotation
- Wnt6: listed by FlyPhoneDB, FlyPhoneDB2; WNT signaling pathway; high rank; annotation
- wg (Protein wingless): listed by FlyPhoneDB, FlyPhoneDB2; WNT signaling pathway; high rank; annotation
- wntD (Wnt inhibitor of Dorsal protein): listed by FlyPhoneDB, FlyPhoneDB2; WNT signaling pathway; high rank; annotation